Pathway figure: Interleukin-6 (IL-6) signaling pathways where (A) is the classical IL-6 pathway (membrane) considered pro-inflammatory and (B) is the trans-signaling pathway considered anti-inflammatory
Paper: Ingesting Nuts Can Regulate Adipokines Expression in Individuals Living with Overweight and Obesity: A Narrative Review of What Is Known So Far. Stéphani Borges Campos, et al. Nutrients. 2025 Jul;17(13). PMC12251634, F5

Caption: Interleukin-6 (IL-6) signaling pathways where (A) is the classical IL-6 pathway (membrane) considered pro-inflammatory and (B) is the trans-signaling pathway considered anti-inflammatory. Akt: protein kinase; IKBO: I kappa B; IL-6: interleucin-6; JAK: Janus kinase; KFkB: nuclear factor kappa-light-chain-enhancer of activated B cells; MARK: mitogen-activated protein kinase; MEK: mitogen-activated protein kinase kinase; mgp130: membrane-bound gp130; mgp80: membrane-bound gp80; P: phosphate; PDK1: 3-phosphoinositide-dependent protein kinase 1; PI3K: phosphatidylinositol 3-kinase; PIP3: phosphatidylonositrol (3,4,5)-triphosphate; Raf: RAF kinase; Ras: small GTPase; SHP2: Src homology 2-contaning protein tyrosine phosphatase2; sIL-6R: soluble interleukin-6 receptor; STAT3: signal transducer and activator of transcription 3
